# References for The Nicotinamide Ribonucleoside (NR) Uptake Permease (PnuC) Family (TC 4.B.1)

Andersen, C., E. Maier, G. Kemmer, J. Blass, A.K. Hilpert, R. Benz, and J. Reidl. (2003). Porin OmpP2 of Haemophilus influenzae shows substrate specificity towards nicotinamide-derived nucleotide substrates. J. Biol. Chem. 278: 24269-24276.
Cynamon, M.H., T.B. Sorg, and A. Patapow. (1988). Utilization and metabolism of NAD by Haemophilus parainfluenzae. J. Gen. Microbiol. 134: 2789-2799.
Foster, J.W. and T. Penfound. (1993). The bifunctional NadR regulator of Salmonella typhimurium: location of regions involved with DNA binding, nucleotide transport and intramolecular communication. FEMS Microbiol. Lett. 112: 179-184.
Foster, J.W., Y.K. Park, T. Penfound, T. Fenger, and M.P. Spector. (1990). Regulation of NAD metabolism in Salmonella typhimurium: Molecular sequence analysis of the bifunctional nadR regulator and the nadA-pnuC operon. J. Bacteriol. 172: 4187-4196.
Herbert, M.A., E. Sauer, G. Smethurst, A. Kraiß, A.-K. Hilpert, and J. Reidl. (2003). Identification and characterization of nicotinamide-ribosyl uptake mutants in Haemophilus influenzae. Infect. Immun. 71: 5398-5401.
Jaehme, M., A. Guskov, and D.J. Slotboom. (2016). Pnu Transporters: Ain''t They SWEET? Trends. Biochem. Sci. 41: 117-118.
Kemmer, G., T.J. Reilly, J. Schmidt-Brauns, G.W. Zlotnik, B.A. Green, M.J. Fiske, M. Herbert, A. Kraiss, S. Schlör, A. Smith, and J. Reidl. (2001). NadN and e (P4) are essential for utilization of NAD and nicotinamide mononucleotide but not nicotinamide riboside in Haemophilus influenzae. J. Bacteriol. 183: 3974-3981.
Kurnasov, O.V., B.M. Polanuyer, S. Ananta, R. Sloutsky, A. Tam, S.Y. Gerdes, and A.L. Osterman. (2002). Ribosylnicotinamide kinase domain of NadR protein: identification and implications in NAD biosynthesis. J. Bacteriol. 184: 6906-6917.
Merdanovic, M., E. Sauer, and J. Reidl. (2005). Coupling of NAD+ biosynthesis and nicotinamide ribosyl transport: characterization of NadR ribonucleotide kinase mutants of Haemophilus influenzae. J. Bacteriol. 187: 4410-4420.
Penfound, T. and J.W. Foster. (1999). NAD-dependent DNA-binding activity of the bifunctional NadR regulator of Salmonella typhimurium. J. Bacteriol. 181: 648-655.
Penfound, T., and J. W. Foster. (1996). Biosynthesis and recycling of NAD, p. 721-730. In F.C. Neidhardt, R. Curtis III, J.L. Ingraham, E.C.C. Lin, K.B. Low, B. Magasanik, W.S. Reznikoff, M. Riley, M. Schaechter, and H.E. Umbarger (ed.), Escherichia coli and Salmonella: Cellular and Molecular Biology, 2nd ed., vol. 1. American Society for Microbiology, Washington, D.C.
Reidl, J., S. Schlör, A. Kraiss, J. Schmidt-Brauns, G. Kemmer, and E. Soleva. (2000). NADP and NAD utilization in Haemophilus influenzae. Mol. Microbiol. 35: 1573-1581.
Rodionov, D.A. and M.S. Gelfand. (2005). Identification of a bacterial regulatory system for ribonucleotide reductases by phylogenetic profiling. Trends Genet. 21: 385-389.
Rodionov, D.A., A.G. Vitreschak, A.A. Mironov, and M.S. Gelfand. (2002). Comparative genomics of thiamin biosynthesis in procaryotes. New genes and regulatory mechanisms. J. Biol. Chem. 277: 48949-48959.
Rodionov, D.A., P. Hebbeln, A. Eudes, J. ter Beek, I.A. Rodionova, G.B. Erkens, D.J. Slotboom, M.S. Gelfand, A.L. Osterman, A.D. Hanson, and T. Eitinger. (2009). A novel class of modular transporters for vitamins in prokaryotes. J. Bacteriol. 191: 42-51.
Sauer, E., M. Merdanovic, A. Price Mortimer, G. Bringmann, and J. Reidl. (2004). Characterizing PnuC and the utilization of the nicotinamide riboside analog 3-aminopyridine in Haemophilus influenzae. Antimicrob. Agents Chemother. 48: 4532-4541.
Schmidt-Brauns, J., M. Herbert, G. Kemmer, A. Kraiss, S. Schlör, and J. Reidl. (2001). Is a NAD pyrophosphatase activity necessary for Haemophilus influenzae type b multiplication in the blood stream? Int. J. Med. Microbiol. 291: 219-225.
Singh, S.K., O.V. Kurnasov, B. Chen, H. Robinson, N.V. Grishin, A.L. Osterman, and H. Zhang. (2002). Crystal structure of Haemophilus influenzae NadR protein: a bifunctional enzyme endowed with NMN adenylyltransferase and ribosylnicotinamide kinase activities. J. Biol. Chem. 277: 33291-33299.
Tempel, W., W.M. Rabeh, K.L. Bogan, P. Belenky, M. Wojcik, H.F. Seidle, L. Nedyalkova1, T. Yang, A.A. Sauve, H.W. Park, C. Brenner. (2007). Nicotinamide Riboside Kinase Structures Reveal New Pathways to NAD+. PLoS Biol. 5(10):e263.
Vitreschak, A.G., D.A. Rodionov, A.A. Mironov, and M.S. Gelfand. (2002). Regulation of riboflavin biosynthesis and transport genes in bacteria by transcriptional and translational attenuation. Nucleic Acids Res 30: 3141-3151.
Vogl, C., S. Grill, O. Schilling, J. Stülke, M. Mack, and J. Stolz. (2007). Characterization of riboflavin (vitamin B2) transport proteins from Bacillus subtilis and Corynebacterium glutamicum. J. Bacteriol. 189: 7367-7375.
Yee, D.C., M.A. Shlykov, A. Västermark, V.S. Reddy, S. Arora, E.I. Sun, and M.H. Saier, Jr. (2013). The transporter-opsin-G protein-coupled receptor (TOG) superfamily. FEBS J. 280: 5780-5800.